Relations of Homo sapiens LPAR2 in Comparative Toxicogenomics Database, through Pathway Commons
This database curates links between chemicals and genes. Its gene-to-gene pairs are inferred by rule, often only because both genes are linked to the same chemical, so the cited papers may not show a direct effect.

LPAR2 has its expression controlled by NOG [PMID 27188386].
LPAR2 is affected by 2,3,7,8-tetrachlorodibenzodioxine [PMID 21296121]; Copper [PMID 30911355]; L-ascorbic acid [PMID 27901495]; Nor-9-carboxy-delta9-THC [PMID 30521419]; Selenium [PMID 19244175]; Vitamin E [PMID 19244175]; all-trans-retinoic acid [PMID 23724009, 33167477]; aristolochic acid A [PMID 33212167]; azoxystrobin [PMID 33512557]; benzo[a]pyrene [PMID 27901495]; chelator [PMID 30911355]; deguelin [PMID 33512557]; dorsomorphin [PMID 27188386]; genistein [PMID 16705744]; lead(0) [PMID 28903495]; ozone [PMID 35430440]; picoxystrobin [PMID 33512557]; temozolomide [PMID 31758290]; valproic acid [PMID 23179753, 25979313, 26272509, 27188386, 28001369]; vorinostat [PMID 27188386].